Organism: Mus musculus

Receptors in cell-cell communication lists:
- Cd4 (T-cell surface glycoprotein CD4): listed by CellChatDB v2, ConnectomeDB2025; MHC-II signalling; cell-cell contact; KEGG: mmu04514; inferred from the human pair; PMID 11535811

Ligand: H2-Ea
Protein name: H-2 class II histocompatibility antigen, E-D alpha chain